MNXR131378: acylphosphatase

Reaction: Phenylacetyl phosphate (MNXM168882) + H2O (WATER) = 2-phenylacetate (MNXM737265) + phosphate (MNXM9)
Not balanced or not checked.
EC numbers: 3.6.1.7 (acylphosphatase)

The same reaction in each source database:
- SABIO-RK 12499: H2O + Phenylacetyl phosphate = Phosphate + Phenylacetic acid
